Ankrah2021 - Genome scale metabolic model of Drosophila gut microbe Acetobacter tropicalis (BioModels MODEL2002040004): Vitamin B6 (pyridoxine) biosynthesis
Organism: Acetobacter tropicalis
7 reactions and 6 genes.

1. Erythrose 4-phosphate dehydrogenase, EC 1.2.1.12, 1.2.1.72
   D-Erythrose 4-phosphate + H2O + NAD+ -> 4-Phospho-D-erythronate + 2 H+ + NADH  (cytoplasm)
   Genes: AtDm6_1137

2. Erythronate 4-phosphate (4per) dehydrogenase, EC 1.1.1.290
   4-Phospho-D-erythronate + NAD+ <-> H+ + NADH + 2-Oxo-3-hydroxy-4-phosphobutanoate  (cytoplasm)

3. O-Phospho-4-hydroxy-L-threonine:2-oxoglutarate aminotransferase, EC 2.6.1.52
   L-Glutamate + 2-Oxo-3-hydroxy-4-phosphobutanoate <-> 2-Oxoglutarate + O-Phospho-4-hydroxy-L-threonine  (cytoplasm)
   Genes: AtDm6_1158

4. Pyridoxine 5'-phosphate synthase, EC 2.6.99.2
   1-deoxy-D-xylulose 5-phosphate + NAD+ + O-Phospho-4-hydroxy-L-threonine -> CO2 + 2 H2O + H+ + NADH + Pyridoxine 5-phosphate + Phosphate  (cytoplasm)
   Genes: AtDm6_1897 and AtDm6_1898

5. Pyridoxine 5'-phosphate oxidase, EC 1.4.3.5
   O2 + Pyridoxine 5-phosphate -> Hydrogen peroxide + Pyridoxal 5-phosphate  (cytoplasm)
   Genes: AtDm6_2952

6. 4-Hydroxy-L-threonine synthase, EC 4.2.3.1
   H2O + O-Phospho-4-hydroxy-L-threonine -> 4-Hydroxy-L-threonine + Phosphate  (cytoplasm)
   Genes: AtDm6_2354

7. Pyridoxamine 5'-phosphate oxidase, EC 1.4.3.5
   H2O + O2 + Pyridoxamine 5-phosphate -> Hydrogen peroxide + Ammonium + Pyridoxal 5-phosphate  (cytoplasm)
   Genes: AtDm6_2952

Genes: AtDm6_1897, AtDm6_1898, AtDm6_1137, AtDm6_1158, AtDm6_2354, AtDm6_2952